Possible Homo sapiens genes, matched automatically to the figure's text: BDNF, DCX, NGF

Caption: Diagram describing the possibility for Roflumilast to increase DCX and MAP2 expression. PDE4 can hydrolyse cAMP to 5’-AMP. This cAMP depletion leads to the inactivation of the cAMP-PKA signalling pathway. Roflumilast can inhibit the action of PDE4 and therefore stop the depletion of cAMP which leads to the persistent activity of the cAMP-PKA pathway. Through PKA phosphorylation of CREB, pCREB can upregulate the expression of neurogenesis and neuroplasticity proteins DCX and MAP2. Red arrows depict the (predicted) effects for roflumilast.
Paper: A Mechanistic Rationale for PDE-4 Inhibitors to Treat Residual Cognitive Deficits in Acquired Brain Injury. Rudy Schreiber, et al. Curr Neuropharmacol. 2020 Mar;18(3):188-201. PMC7327948, F3
Pathway figure: Diagram describing the possibility for Roflumilast to increase DCX and MAP2 expression
